Candidate Homo sapiens genes, from OCR of the figure and alias matching: RMEL3, SAMMSON, SNHG16, BANCR, TINCR, HOTAIR, XIST, NDUFV2-AS1, LINC01502

Caption: Functional convergence of lncRNAs driving BRAF inhibitor resistance in melanoma. Illustration showing how mechanistically diverse lncRNAs converge on shared biological processes that promote resistance to BRAFi. LncRNAs are categorized based on their roles in MAPK pathway reactivation, metabolic reprogramming, post-transcriptional regulation via ceRNA networks, and transcriptional plasticity. Collectively, these convergent mechanisms enable melanoma cells to adapt and survive under BRAFi–induced stress
Paper: Insight into the emerging role of long non-coding RNAs in BRAF inhibitor resistance in melanoma. Vikas Yadav, et al. Front Oncol. 2026 Mar 30;16(NA). PMC13070911, F5
Pathway figure: Functional convergence of lncRNAs driving BRAF inhibitor resistance in melanoma
